geranyl-diphosphate diphosphate-lyase [cyclizing, (+)-alpha-pinene-forming]
KEGG reaction R09974

## Equation
Geranyl diphosphate <=> (+)-alpha-Pinene + Diphosphate

## Compounds
* Diphosphate (C00013, H4P2O7)
* Geranyl diphosphate (C00341, C10H20O7P2)
* (+)-alpha-Pinene (C06306, C10H16)

## Substrate-product pairs
* Geranyl diphosphate / (+)-alpha-Pinene (RC01465)

## Enzymes
* (+)-alpha-pinene synthase (EC 4.2.3.121)

## Cross-references
* RHEA: 32578
